Characterised fungal biosynthetic genes: (-)-sandaracopimaradiene (FunBGCs)

Organism: Apiospora sacchari Kumo-3

Genes, in cluster order
- AsGGS (BFD45304.1): geranylgeranyl pyrophosphate synthase AsGGS

References: PMID 38590534